Bu-Fei-Yi-Shen
Homo sapiens, Comparative Toxicogenomics Database, MeSH C574914

Interactions in context:
- Bu-Fei-Yi-Shen inhibits the reaction [TNF protein results in increased expression of CXCL8 protein] (PMID 33545548)
- Bu-Fei-Yi-Shen inhibits the reaction [TNF protein results in increased expression of IL6 protein] (PMID 33545548)
- Bu-Fei-Yi-Shen inhibits the reaction [TNF protein results in increased phosphorylation of RELA protein] (PMID 33545548)
